Ortholog: putative hemin transport protein
KEGG ortholog K07225
Symbol: hmuS

## Functional classification
KEGG Orthology (KO) > Not Included in Pathway or Brite > Unclassified: signaling and cellular processes > Others

## Genes in model organisms
Pseudomonas aeruginosa PAO1: PA4709

## Cross-references
COG: COG3720
